Reaction: 19-Hydroxytetrangulol <=> 19-Hydroxy-8-O-methyltetrangulol
KEGG reaction R06654

Equation
19-Hydroxytetrangulol <=> 19-Hydroxy-8-O-methyltetrangulol

Compounds
  19-Hydroxytetrangulol (C12399, C19H12O5)
  19-Hydroxy-8-O-methyltetrangulol (C12400, C20H14O5)

Substrate-product pairs
  19-Hydroxytetrangulol / 19-Hydroxy-8-O-methyltetrangulol (RC00392)

Pathways
  Biosynthesis of type II polyketide products (map01057)
